rottlerin
organism not stated, Comparative Toxicogenomics Database, MeSH C085746

Rottlerin results in decreased activity of protein:
- PRKCA (PMID 17222050)
- PRKCD (PMID 11880503)
